Organism: Escherichia coli BL21(DE3)
Source: CollecTF

Repressed targets (1):
- B21_01480: site TATCCCCTTAAGCGGATA at NC_012892.2:1550555-1550572, Beta-gal reporter assay, DNAse footprinting, EMSA, PMID 8021189; site TATCCTCACTAAAGGATA at NC_012892.2:1550583-1550600, Beta-gal reporter assay, DNAse footprinting, EMSA, PMID 8021189; site TATCCCGTAGAGCGGATA at NC_012892.2:1550622-1550639, Beta-gal reporter assay, DNAse footprinting, EMSA, PMID 8021189

Regulon: HipB regulon
Regulator gene: P23873
